MMP10 (matrix metallopeptidase 10 (stromelysin 2))
Signalling relations curated in SPIKE. Organism: Homo sapiens.

- Member of: MMPs (family)